A human signalling or metabolic network element (an asterisk marks a variant)

Definition
(C4b+C2a) -- C4BP -> C4b -- (CFI+C4BP) -> (C4c,C4d)

Steps
1) (C4b+C2a) (Complement component 4b+Complement component 2a) is converted or moved to C4b (Complement component 4b) by C4BP (C4BPA, C4BPB).
2) C4b is converted or moved to (C4c,C4d) (Complement component 4c, Complement component 4d) by (CFI+C4BP) (CFI+(C4BPA, C4BPB)).

Metabolites
  Complement component 4b (C22542)
  Complement component 2a (C22531)
  Complement component 4c (C22543)
  Complement component 4d (C22544)

Genes
  C4BPA; complement component 4 binding protein alpha (GeneID 722)
  C4BPB; complement component 4 binding protein beta (GeneID 725)
  CFI; complement factor I (GeneID 3426)

Name of this network: Classical/Lectin pathway of complement cascade, C4b breakdown
KEGG network element N01495, Homo sapiens
Type: Reference

Network maps
  Complement cascade (nt06513)

Pathways
  Complement and coagulation cascades (hsa04610)

References
  Merle NS et al. Complement System Part I - Molecular Mechanisms of Activation and Regulation. Front Immunol 6:262 (2015) doi:10.3389/fimmu.2015.00262
